MNXR148199: GalNAc-beta1->4Gal-beta1->4Glc-beta1->1'Cer (GA2) N-acetylhexosaminohydrolase

Reaction: a ganglioside GA2 (d18:1(4E)) + H2O = N-acetyl-D-galactosamine + Lactosylceramide
Not balanced or not checked.
EC numbers: 3.2.1.52 (beta-N-acetylhexosaminidase)

The same reaction in each source database:
- KEGG R03492 (GalNAc-beta1->4Gal-beta1->4Glc-beta1->1'Cer (GA2) N-acetylhexosaminohydrolase): GA2 + H2O <=> Lactosylceramide + N-Acetyl-D-galactosamine
